Organism: Homo sapiens
Category: Drug Action

Compounds and other labels in the diagram:
Desipramine

Pathway: Desipramine Drug Metabolism Action Pathway (PW145239)